Pathway figure: Model illustrating the alterations of the UPR signaling pathway and the responses of mitochondria by the absence of KDELR–Erd2
Paper: A KDELR-mediated ER-retrieval system modulates mitochondrial functions via the unfolded protein response in fission yeast. Mengdan Zhu, et al. J Biol Chem. 2024 Mar;300(3). PMC10938167, F6
Automatic matches of the figure's words to Homo sapiens gene names (unchecked): CARD16, KDELR1, MAP6, BAG1, RARB, SAFB, RTN3, WDTC1, ATP8A2

Caption: A model illustrating the alterations of the UPR signaling pathway and the responses of mitochondria by the absence of KDELR–Erd2. The absence of Erd2 impairs the retrograde transport of the xDEL-containing ER-resident proteins, inducing UPR. As a result, mitochondrial respiration and the production of mitochondrial ROS are enhanced by a transcriptional program that is controlled by UPR. Both UPR induction and the increases in mitochondrial respiration and mitochondrial ROS production are required for maintaining cell viability of cells lacking Erd2. ER, endoplasmic reticulum; Erd2, ER retention defective 2; KDELR, KDEL receptor; UPR, unfolded protein response
